1-(1,2,3,4,5-Pentahydroxypent-1-yl)-1,2,3,4-tetrahydro-beta-carboline-3-carboxylate (Homo sapiens): relations recorded in Recon X
The pairs below are inferred automatically from reactions and complexes. Any citations are for those, not for the pair itself.

1-(1,2,3,4,5-Pentahydroxypent-1-yl)-1,2,3,4-tetrahydro-beta-carboline-3-carboxylate is produced from D-mannose [PMID 10493906]; L-tryptophan [PMID 10493906].
1-(1,2,3,4,5-Pentahydroxypent-1-yl)-1,2,3,4-tetrahydro-beta-carboline-3-carboxylate is used to produce D-mannose [PMID 10493906]; L-tryptophan [PMID 10493906].